# Eya3-Six1-Ski complex
Organism: Mus musculus
Source: CORUM 5.0

Subunits:
- Eya3
- Six1
- Ski